SDK1
Organism: Homo sapiens
Protein name: Protein sidekick-1

Receptors in cell-cell communication lists:
1. IL4R (Interleukin-4 receptor subunit alpha): listed by NicheNet v1; predicted
2. ROBO2 (Roundabout homolog 2): listed by NicheNet v1; predicted